Organism: Homo sapiens
Location: Membrane; Multi-pass membrane protein
General function: Involved in voltage-gated calcium channel activity
Specific function: Thought to stabilize the calcium channel in an inactivated (closed) state
Domains: PMP22_Claudin (PF00822)

Associated metabolites
Calcium; Ethanol (PMID 12970385)

Gene Ontology
Component: membrane; membrane part; intrinsic to membrane; integral to membrane; cell part
Function: substrate-specific transmembrane transporter activity; ion transmembrane transporter activity; transmembrane transporter activity; ion channel activity; cation channel activity; calcium channel activity; voltage-gated calcium channel activity; transporter activity
Process: ion transport; cation transport; di-, tri-valent inorganic cation transport; divalent metal ion transport; calcium ion transport; transport; establishment of localization

References
PMID 15489334, PMID 10591208, PMID 15461802, PMID 10221464

Protein: Voltage-dependent calcium channel gamma-2 subunit (gene CACNG2, UniProt Q9Y698, HMDBP07562, locus 22q13.1); also called Neuronal voltage-gated calcium channel gamma-2 subunit